Relations of Homo sapiens RARA-AS1 in Comparative Toxicogenomics Database, through Pathway Commons

RARA-AS1 is affected by S-(1,2-dichlorovinyl)-L-cysteine [PMID 35811015]; all-trans-retinoic acid [PMID 23830798]; bisphenol A [PMID 27685785]; lipopolysaccharide [PMID 35811015]; propofol [PMID 35238236]; sodium arsenite [PMID 34032870].